Organism: Mannheimia succiniciproducens (strain KCTC 0769BP / MBEL55E)

Sub-pathway: CTP from cytidine
Step 1 of 3: Uridine kinase, gene udk (MS1582), UniProt Q65S71, EC 2.7.1.48
  uridine + ATP = UMP + ADP + H(+) [RHEA:16825]
  cytidine + ATP = CMP + ADP + H(+) [RHEA:24674]
  Location: Cytoplasm
  Evidence for the pathway: by sequence model

Pathway: CTP biosynthesis via salvage pathway (pyrimidine metabolism) in Mannheimia succiniciproducens (strain KCTC 0769BP / MBEL55E).
